# Prkag2, protein kinase, AMP-activated, gamma 2 non-catalytic subunit (Rattus norvegicus)

Lipid-related gene in the LIPID MAPS Proteome Database (LMP013547). Gene ID 373545. UniProt Q6V7V4.

Alternate names: 5'-AMP-activated protein kinase subunit gamma-2; AMPK gamma 2; AMP-activated protein kinase gamma2 subunit; adenosine monophosphate-activated protein kinase gamma 2-subunit;
Map Location: 4q11
Summary: predicted to act as a non-catalytic subunit of an AMP-activated protein kinase [RGD, Feb 2006]
KEGG pathways: Adipocytokine signaling pathway; AMPK signaling pathway; Circadian rhythm; FoxO signaling pathway; Hypertrophic cardiomyopathy (HCM); Insulin signaling pathway; Non-alcoholic fatty liver disease (NAFLD); Oxytocin signaling pathway
Reactome pathways: Activation of PPARGC1A (PGC-1alpha) by phosphorylation; AMPK inhibits chREBP transcriptional activation activity; Energy dependent regulation of mTOR by LKB1-AMPK; Fatty acid, triacylglycerol, and ketone body metabolism; IGF1R signaling cascade; Import of palmitoyl-CoA into the mitochondrial matrix; Insulin receptor signalling cascade; Integration of energy metabolism; IRS-mediated signalling; IRS-related events; IRS-related events triggered by IGF1R; Membrane Trafficking; Metabolism; Metabolism of lipids and lipoproteins; Mitochondrial biogenesis; mTOR signalling; Organelle biogenesis and maintenance; PI3K Cascade; PKB-mediated events; Regulation of AMPK activity via LKB1; Regulation of Rheb GTPase activity by AMPK; Signaling by Insulin receptor; Signaling by Type 1 Insulin-like Growth Factor 1 Receptor (IGF1R); Signal Transduction; Translocation of GLUT4 to the plasma membrane
GO function: ADP binding (IEA); AMP binding (IDA); ATP binding (IEA); cAMP-dependent protein kinase inhibitor activity (IEA); cAMP-dependent protein kinase regulator activity (IEA); kinase activity (IEA); phosphorylase kinase regulator activity (IEA); protein kinase activator activity (IEA); protein kinase binding (IPI)
GO process: glycogen metabolic process (IEA); intracellular signal transduction (IEA); positive regulation of peptidyl-threonine phosphorylation (IEA); protein phosphorylation (IDA); regulation of catalytic activity (IDA); regulation of fatty acid metabolic process (IEA); regulation of glycolytic process (IEA)
GO component: AMP-activated protein kinase complex (IDA); extracellular space (IEA)
Domains: CBS domain